A KEGG ortholog group

[Functional classification]
- KEGG Orthology (KO) > Not Included in Pathway or Brite > Unclassified: signaling and cellular processes > Structural proteins

This ortholog is trefoil factor 3.
KEGG ortholog K22454
Symbol: TFF3

[Genes in model organisms]
- Homo sapiens (human): TFF3
- Mus musculus (house mouse): Tff3
- Rattus norvegicus (rat): Tff3

[References]
- Hauser F et al. hP1.B, a human P-domain peptide homologous with rat intestinal trefoil factor, is expressed also in the ulcer-associated cell lineage and the uterus. Proc Natl Acad Sci U S A 90:6961-5 (1993) PMID:8346203
